# FHL2-p53-HIPK2 complex

Organism: Homo sapiens
Source: CORUM
Cell line: HEK293 cells
Purification: coimmunoprecipitation
Reference: PMID 16343438

Subunits (3):
- FHL2 (four and a half LIM domains 2): Four and a half LIM domains protein 2
- HIPK2 (homeodomain interacting protein kinase 2): Homeodomain-interacting protein kinase 2
- TP53 (tumor protein p53): Cellular tumor antigen p53

Functions: nucleus; regulation of DNA-templated transcription; regulation of RNA biosynthetic process
